Potential of Valeriana as a traditional Chinese medicine: traditional clinical applications, bioactivities, and phytochemistry
The potential of Valeriana as a traditional Chinese medicine: traditional clinical applications, bioactivities, and phytochemistry. Jianchun Li, et al. Front Pharmacol. 2022;13:973138. PMC9534556, F2

Signal pathways related to neuroprotective effect of Valeriana: (A) anti-inflammatory, inhibiting the activation of caspase-3, decreasing the activity of COX-2 and microglia and astrocytes, reducing the overexpression of iNOS and the inflammatory injury to cortical and hippocampal neurons. (B) Enhancing the activity of ChAT and increasing the level of Ach in the cerebral cortex and hippocampus. (C) Antioxidant, increasing the activities of SOD and GSH-Px and reducing the level of lipid peroxide MDA, upregulating the levels of DA and TH, increasing the number of midbrain tyrosine hydroxylase positive cells, enhancing antioxidant activity. (D) Anti-apoptotic, activating the p-ERK and Bcl-2 signaling pathways and inhibiting the Bax pathway to protect the brain neurons from Aβ1-42 induced apoptosis.

Text mining of the figure suggests these Homo sapiens genes: CAT, ACHE, CHAT, BAX
Text mining of the figure suggests these Mus musculus genes: oh, H20, Cat, Ache, Chat, da, Ad, Pd, Bax, Bc1
